all-trans-3,4-didehydroretinoate(1-) (Homo sapiens): relations recorded in Recon X
The pairs below are inferred automatically from reactions and complexes. Any citations are for those, not for the pair itself.

all-trans-3,4-didehydroretinoate(1-) is produced from all-trans-3,4-didehydroretinol [PMID 9647871].
all-trans-3,4-didehydroretinoate(1-) is used to produce all-trans-3,4-didehydroretinol [PMID 9647871].